ubiquinone-8 + (S)-malate = ubiquinol-8 + oxaloacetate
Rhea reaction RHEA:29083

Left side:
- ubiquinone-8: CHEBI:61683; formula C49H74O4, charge 0; SMILES COC1=C(OC)C(=O)C(C/C=C(\C)CC/C=C(\C)CC/C=C(\C)CC/C=C(\C)CC/C=C(\C)CC/C=C(\C)CC/C=C(\C)CCC=C(C)C)=C(C)C1=O
- (S)-malate [(S)-malate(2−)]: CHEBI:15589; formula C4H4O5, charge -2; SMILES O=C([O-])C[C@H](O)C(=O)[O-]
Right side:
- ubiquinol-8: CHEBI:61682; formula C49H76O4, charge 0; SMILES COc1c(O)c(C)c(C/C=C(\C)CC/C=C(\C)CC/C=C(\C)CC/C=C(\C)CC/C=C(\C)CC/C=C(\C)CC/C=C(\C)CCC=C(C)C)c(O)c1OC
- oxaloacetate [oxaloacetate(2−)]: CHEBI:16452; formula C4H2O5, charge -2; SMILES O=C([O-])CC(=O)C(=O)[O-]
Reaction SMILES (left to right): COC1=C(OC)C(=O)C(C/C=C(\C)CC/C=C(\C)CC/C=C(\C)CC/C=C(\C)CC/C=C(\C)CC/C=C(\C)CC/C=C(\C)CCC=C(C)C)=C(C)C1=O.O=C([O-])C[C@H](O)C(=O)[O-]>>COC1=C(O)C(C)=C(C/C=C(\C)CC/C=C(\C)CC/C=C(\C)CC/C=C(\C)CC/C=C(\C)CC/C=C(\C)CC/C=C(\C)CCC=C(C)C)C(O)=C1OC.O=C([O-])CC(=O)C(=O)[O-]
Status: approved, chemically balanced.
Gene Ontology function: GO:0008924 L-malate dehydrogenase (quinone) activity
Specific form of: (S)-malate + a quinone = a quinol + oxaloacetate (RHEA:46012)

Literature: PMID:9660197, PMID:11092847
